One subsystem of OptFlux repository model iCY1106, a genome-scale metabolic model of an organism that the file does not name: 1 reaction and 1 gene.

1. citrate (pro-3S)-lyase, EC 4.1.3.6
   citrate -> acetate + oxaloacetate  (mitochondrion)
   Genes: MA-067-66

Subsystem: Carbohydrate Metabolism:Citrate cycle